# Resolvin E2
KEGG compound C18173
Also called: 5S,18R-Dihydroxy-6E,8Z,11Z,14Z,16E-eicosapentaenoic acid

Properties
Formula: C20H30O4
Exact mass: 334.2144
Mol weight: 334.4498

Classification
Lipids > FA  Fatty acyls > FA03 Eicosanoids > FA0314 Resolvin Es

Cross-references
PubChem: 96024389
ChEBI: 81560
LIPIDMAPS: LMFA03140011
NIKKAJI: J2.719.149E
